A KEGG ortholog group

## Functional classification
KEGG Orthology (KO) > Brite Hierarchies > Protein families: metabolism > Cytochrome P450
Cytochrome P450 > Cytochrome P450, fungi type > CYP5081 family

Name of this ortholog: helvolic acid biosynthesis cytochrome P450 monooxygenase
KEGG ortholog K22726
Symbol: CYP5081B1, HELB2

## Cross-references
COG: COG2124

## References
Mitsuguchi H et al. Biosynthesis of steroidal antibiotic fusidanes: functional analysis of oxidosqualene cyclase and subsequent tailoring enzymes from Aspergillus fumigatus. J Am Chem Soc 131:6402-11 (2009) doi:10.1021/ja8095976
Lv JM et al. Biosynthesis of helvolic acid and identification of an unusual C-4-demethylation process distinct from sterol biosynthesis. Nat Commun 8:1644 (2017) doi:10.1038/s41467-017-01813-9
